Drug: Flumeridone (USAN/INN)
KEGG drug D04207

[Properties]
  Formula: C22H23ClFN5O2
  Exact mass: 443.1524
  Mol weight: 443.90

[Efficacy]
  Anti-emetic

[Class]
  Gastrointestinal agent
  DG01762  Antiemetic

[Classification]
  Drug groups > Gastrointestinal agent > DG01762  Antiemetic

[Cross-references]
  CAS: 75444-64-3
  PubChem: 47206153
  LigandBox: D04207
  NIKKAJI: J307.572I
